A KEGG ortholog group

Reactions catalysed
Starch <=> alpha,alpha-Trehalose (R09995)
Starch + n H2O <=> (n+1) Maltodextrin (R11261)

Pathways
Starch and sucrose metabolism (map00500)
Metabolic pathways (map01100)
Biosynthesis of secondary metabolites (map01110)

Modules
Trehalose biosynthesis, D-glucose-1P => trehalose (M00565)

Functional classification
Enzymes > 3. Hydrolases > 3.2  Glycosylases > 3.2.1  Glycosidases, i.e. enzymes that hydrolyse O- and S-glycosyl compounds > 3.2.1.68  this ortholog

The ortholog described above: isoamylase
KEGG ortholog K01214
Symbol: ISA, treX
EC: 3.2.1.68

Genes in model organisms
Arabidopsis thaliana (thale cress): DBE1, ISA1, ISA3
Oryza sativa japonica (Japanese rice): 136351927, 4338695, ISA
Mycobacterium tuberculosis H37Rv: treX
Pseudomonas aeruginosa PAO1: PA2160
Synechocystis sp. PCC 6803: glgX

Cross-references
COG: COG1523
GO: 0019156
CAZy: GH13 CBM48

References
Amemura A et al. Cloning and nucleotide sequence of the isoamylase gene from Pseudomonas amyloderamosa SB-15. J Biol Chem 263:9271-5 (1988) PMID:3379068
Delatte T et al. Arabidopsis mutants Atisa1 and Atisa2 have identical phenotypes and lack the same multimeric isoamylase, which influences the branch point distribution of amylopectin during starch synthesis. Plant J 41:815-30 (2005) doi:10.1111/j.1365-313X.2005.02348.x
